EC 3.4.23.28: Acrocylindropepsin (BRENDA)
Reaction: Preference for hydrophobic residues at P1 and P1'. Action on the B chain of insulin is generally similar to that of pepsin A, but it also cleaves Leu6-/-Cys(SO3H), Glu21-/-Arg and Asn3-/-Gln, although not Gln4-His
Class: Hydrolases > Acting on peptide bonds (peptidases) > Aspartic endopeptidases
Synonyms: Acrocylindricum proteinase, Acrocylindrium acid proteinase, Acrocylindrium proteinase, EC 3.4.23.6, EC 3.4.99.1, More, Proteinase, Acrocylindricum

Takahashi, K.; Chang, W.J. The structure and function of acid proteases. V. Comparative studies on the specific inhibition of acid proteases by diazoacetyl-DL-norleucine methyl ester, 1,2-epoxy-3-(p-nitrophenoxy) propane and pepstatin (1976), J. Biochem., 80, 497-506.
Organisms: Acrocylindrium sp.
Inhibitors (-): 1,2-epoxy-3-(4-nitrophenoxy)propane; Diazoacetyl-DL-norleucine methyl ester; pepstatin

Takahashi, K. Acrocylindropepsin (2004), Handbook of Proteolytic Enzymes (Barrett, J. ; Rawlings, N. D. ; Woessner, J. F. , eds. ), 1, 91-92.
Organisms: Acrocylindrium sp.
Natural substrates and products: FVNQHLCGSHLVEALYLVCGERGFFYTPKA + 6 H2O -> FVNQHL + CGSHL + VEAL + L-Tyr + LVCGERGF + L-Phe + YTPKA (i.e. insulin B chain, cleavage site specificity); Glucagon + H2O -> ?; insulin A chain + H2O -> ? (cleavage site specificity)
Substrates and products: casein + H2O -> ? (high activity); the enzyme prefers Tyr, Phe, or Leu at P1 or P1' positions
Inhibitors (-): 1,2-epoxy-3-(4-nitrophenoxy)propane (i.e. EPNP); Diazoacetyl-DL-norleucine methyl ester (i.e. DAN, in presence of cupric ions); pepstatin (strong inhibition)
Localisation: extracellular (the enzyme is secreted)
pH optimum: 2 (substrate casein)
Temperature optimum: 37 °C (assay at)
pH stability: 2.5-5 (highly stable, unstable below pH 0.7 and above pH 5.6)
Thermal stability: 50 °C (stable below); 70 °C (inactivation above)
Crystal structure: purified enzyme, repeated crystallization
Purification: native enzyme from cell culture medium by successive acetone precipitation, ammonium sulfate fractionation, and adsorption chromatography, to homogeneity
Names used: the enzyme belongs to the A1 peptidase family